SHP2-associated Noonan syndrome in RASopathy
How can same-gene mutations promote both cancer and developmental disorders?. Ruth Nussinov, et al. Sci Adv. 2022 Jan;8(2):eabm2059. PMC8759737, F1

(Top) Domain structure of SHP2 and its activation by disease-associated mutations. SHP2 contains nSH2 and cSH2 domains in the N-terminal region, and a phosphatase [protein tyrosine phosphatase (PTP)] and an unstructured tail in the C-terminal region. The C-terminal tail contains two tyrosine phosphorylation sites (Tyr542 and Tyr580) and a proline-rich domain with the PxxP motif. Upon upstream stimulation, the phosphorylated tyrosine (pY) motif of receptor tyrosine kinase (RTK) targets the SH2 domains of SHP2, recruiting it to the plasma membrane and releasing the autoinhibition of SHP2. Adapter proteins, such as Grb2-associated binding protein 1 (GAB1), also provide the pY motif, leading to recruitment of SHP2. Inactive SHP2 exhibits low basal activity owing to the autoinhibitory interaction between the nSH2 and PTP domains. Mutations in SHP2 causing human diseases, such as cancers or neurodevelopmental disorders, lead to gain of function. (Middle) These mutations mainly cluster in the nSH2-PTP interface, abolishing the inhibitory interaction. The locations and types of the germline mutations related to the NS and LEOPARD (LPRD) syndrome (also known as NS with multiple lentigines) are not the same as those responsible for the cancers, juvenile myelomonocytic leukemia (JMML), and acute myeloid leukemia (AML), although the same residues are mutated. (Bottom left) Inactive SHP2 does not contribute to the MAPK pathway. (Bottom right) Active SHP2 mutants with open conformation can bind to RTK or GAB1, promoting catalytic activity. SHP2 dephosphorylates the Ras GTPase-activating protein (RasGAP) binding sites in RTK, preventing RasGAP recruitment to the plasma membrane (, ). This negative regulation of RasGAP leads to increase of Ras activity, and thus MAPK signaling. NS and leukemia-associated SHP2 mutants increase MAPK signaling, while LPRD syndrome–associated mutants decrease PTP activity, with both enzymatically activating and inactivating mutations in PTPN11 unexpectedly resulting in neurodevelopmental disorders with overlapping clinical phenotypes (). PDB, Protein Data Bank.

Text mining of the figure suggests these Homo sapiens genes: CSH2, GAB1, GRB2
Text mining of the figure suggests these Mus musculus genes: Gab1, Grb2, ras
